Organism: Streptococcus agalactiae 2603V/R
EC: 3.4.24.-
Specific function: Has oligopeptidase activity and degrades a variety of small bioactive peptides, including bradykinin, neurotensin, and peptide fragments of substance P and adrenocorticotropin. Also hydrolyzes the synthetic collagen-like substrate N-(3-[2-furyl]acryloyl)-Leu-Gly-Pro-Ala (FALGPA).
Domains: Peptidase_M3 (PF01432), Peptidase_M3_N (PF08439)

Associated metabolites
Neurotensin

Gene Ontology
Cellular component: cytoplasm
Molecular function: metalloendopeptidase activity; metal ion binding

References
PMID 12200547

Protein: Group B oligopeptidase PepB (gene PEPB, UniProt Q8E0C9, HMDBP13979)